RHEA:49744: violacein synthase

Enzyme classification: EC 1.14.13.224, violacein synthase
Equation: deoxyviolaceinate + O2 + H(+) = deoxyviolacein + CO2 + H2O
Left side:
- deoxyviolaceinate: CHEBI:90910; formula C21H14N3O3, charge -1; SMILES O=C([O-])c1[nH]c(-c2c[nH]c3ccccc23)cc1-c1c(O)[nH]c2ccccc12
- O2 [dioxygen]: CHEBI:15379; formula O2, charge 0; SMILES O=O
- H(+) [hydron]: CHEBI:15378; formula H, charge 1; SMILES [H+]
Right side:
- deoxyviolacein: CHEBI:131915; formula C20H13N3O2, charge 0; SMILES O=C1NC(c2c[nH]c3ccccc23)=C/C1=C1\C(=O)Nc2ccccc21
- CO2 [carbon dioxide]: CHEBI:16526; formula CO2, charge 0; SMILES O=C=O
- H2O [water]: CHEBI:15377; formula H2O, charge 0; SMILES O
Reaction SMILES (left to right): O=C([O-])C1=C(C2=C(O)NC3=CC=CC=C32)C=C(C2=CNC3=CC=CC=C32)N1.O=O.[H+]>>O=C1NC(C2=CNC3=CC=CC=C32)=C/C1=C1\C(=O)NC2=CC=CC=C21.O=C=O.[H]O[H]
Status: approved, chemically balanced.
Cross-references: MetaCyc RXN-13345; KEGG R11133
Comment: This reaction can occur spontaneously. RHEA:49744 part of RHEA:49740 RHEA:49744 part of RHEA:49736

Literature: PMID:21779844, PMID:17176066, PMID:17925955
